2-Amino-4-(methylthio)butyric acid (cpd30746) in ModelSEED biochemistry

formula C5H11NO2S, charge 0, mass 149.0; SMILES CSCCC([NH3+])C(=O)[O-]; InChIKey FFEARJCKVFRZRR-UHFFFAOYSA-N

Synonyms: 2-ammonio-4-(methylsulfanyl)butanoate; 2-azaniumyl-4-(methylsulfanyl)butanoate

KEGG C01733; ChEBI 64558

Formed in:
- H2O [inside] + ATP [inside] + 2-Amino-4-(methylthio)butyric acid [outside] => ADP [inside] + Phosphate [inside] + H+ [inside] + 2-Amino-4-(methylthio)butyric acid [inside] (rxn50099)